XKR6
Organism: Homo sapiens
Identifier: Q5GH73
Protein name: XK-related protein 6

Regulation collected from pathway and interaction resources:
- AR (Androgen receptor) regulates transcription of XKR6 [HTRIdb; PMID 20610535]

Intercellular roles and location: intracellular, plasma membrane, transmembrane, transporter